MNXR131084: reaction in the MetaNetX namespace

Reaction: cyanide + Glutathionylcobalamin + NADP(+) = glutathione + NADPH + Dicopac
Not balanced or not checked.
Compounds:
- cyanide (MNXM1107738; chebi:17514), CN, charge -1, SMILES [C-]#N
- Glutathionylcobalamin (MNXM55255; hmdb:HMDB0002202), C72H105CoN16O20PS, charge 4, SMILES CC1=C(C)C=C2C(=C1)N1C=[N+]2[Co]234(SCC(NC(=O)CCC(N)C(=O)O)C(=O)NCC(=O)O)N5C6=C(C)C7=[N+]2C(=CC2=[N+]3C(=C(C)C3=[N+]4C(C)(C5C(CC(N)=O)C6(C)CCC(=O)NCC(C)OP(=O)(O)OC4C(CO)OC1C4O)C(C)(CC(N)=O)C3CCC(N)=O)C(C)(CC(N)=O)C2CCC(N)=O)C(C)(C)C7CCC(N)=O
- NADP(+) (MNXM5; chebi:58349), C21H25N7O17P3, charge -3, SMILES NC(=O)C1=CC=C[N+]([C@@H]2O[C@H](COP(=O)([O-])OP(=O)([O-])OC[C@H]3O[C@@H](N4C=NC5=C4N=CN=C5N)[C@H](OP(=O)([O-])[O-])[C@@H]3O)[C@@H](O)[C@H]2O)=C1
- glutathione (MNXM490899; chebi:57925), C10H16N3O6S, charge -1, SMILES [NH3+][C@@H](CCC(=O)N[C@@H](CS)C(=O)NCC(=O)[O-])C(=O)[O-]
- NADPH (MNXM738702; chebi:57783), C21H26N7O17P3, charge -4, SMILES NC(=O)C1=CN([C@@H]2O[C@H](COP(=O)([O-])OP(=O)([O-])OC[C@H]3O[C@@H](N4C=NC5=C4N=CN=C5N)[C@H](OP(=O)([O-])[O-])[C@@H]3O)[C@@H](O)[C@H]2O)C=CC1
- Dicopac (MNXM741521; seedM:cpd01826), C63H86CoN14O14P, charge -2, SMILES CC1=C(C)C=C2C(=C1)N1C=[N+]2[Co-3]234(C#N)N5C6=CC7=C(CCC(N)=O)[C@](C)(CC(N)=O)C(=C(C)C8=[N+]2[C@@](C)([C@H]2[C@H](CC(N)=O)[C@@](C)(CCC(=O)NC[C@@H](C)OP(=O)([O-])O[C@H]9[C@@H](O)[C@@H]1O[C@@H]9CO)C(=C(C)C5=C(CCC(N)=O)C6(C)C)N23)[C@@](C)(CC(N)=O)[C@@H]8CCC(N)=O)N74
EC numbers: 2.5.1

The same reaction in each source database:
- SABIO-RK 12108: H+ + NADPH + Reduced glutathione + Cyanocob(III)alamin = NADP+ + Cyanide + Glutathionylcobalamin
